gamma-L-Glutamyl-L-cysteinyl-beta-alanine (cpd02766) in ModelSEED biochemistry

formula C11H18N3O6S, charge -1, mass 320.0; SMILES [NH3+][C@@H](CCC(=O)N[C@@H](CS)C(=O)NCCC(=O)[O-])C(=O)[O-]; InChIKey HKBNQXMLSMKLJV-BQBZGAKWSA-M

Synonyms: L-gamma-glutamyl-L-cysteinyl-beta-alaninate anion; gamma-Glu-Cys-beta-Ala; homoglutathione

KEGG C04544; MetaCyc CPD-211; ChEBI 58009

Formed in:
- ATP + beta-Alanine + gamma-Glutamylcysteine <=> ADP + Phosphate + H+ + gamma-L-Glutamyl-L-cysteinyl-beta-alanine (rxn01979, EC 6.3.2.23)
- H2O [inside] + ATP [inside] + gamma-L-Glutamyl-L-cysteinyl-beta-alanine [outside] => ADP [inside] + Phosphate [inside] + H+ [inside] + gamma-L-Glutamyl-L-cysteinyl-beta-alanine [inside] (rxn18652, EC 3.6.3.23)
Consumed in:
- GSH + gamma-L-Glutamyl-L-cysteinyl-beta-alanine <=> Glycine + gamma-Glu-Cys-gamma-Glu-Cys-beta-Ala (rxn22971, EC 2.3.2.-)